Text mining of the figure suggests these Homo sapiens genes: MTOR, LRP6, LRP5, PTEN, PDK1, GSK3B, APC, TSC2, TSC1, MDM2, BAD, RHEB, CTNNB1

Caption: Major signaling pathways involved in GBM: A schematic illustrates three key pathways driving GBM progression. In the Wnt/β-catenin pathway, Wnt signaling inhibits the β-catenin destruction complex, leading to β-catenin accumulation and the activation of genes promoting proliferation, survival, and epithelial‒mesenchymal transition. The PI3K/Akt/mTOR pathway is activated by receptor tyrosine kinases (RTKs), which stimulate PI3K to convert PIP2 into PIP3 and activate Akt and mTOR to drive cell growth, angiogenesis, and metabolism, with PTEN acting as a negative regulator. In the Ras/Raf/Erk pathway, RTKs activate a Ras-driven kinase cascade (Raf-MEK-ERK) that enhances proliferation, migration, and survival. Crosstalk among these pathways strengthens GBM resistance to apoptosis and therapy
Paper: Evolving therapeutic strategies in glioblastoma: traditional approaches and novel interventions. Chirag Shetty, et al. 3 Biotech. 2025 Aug 28;15(9). PMC12394108, F1
Pathway figure: Major signaling pathways involved in GBM: A schematic illustrates three key pathways driving GBM progression
